Predicted human protein complexes, hu.MAP 2.0, confidence level 5 of 5 (1 is the highest)

Complex 05368: SORBS2, LZTFL1, BASP1, FLNA
Complex 05369: SERPINB4, LGALS1, CSRP1, NOVA2, CTSB, PPCS, HADH
Complex 05370: FHIP1B, FHIP1A, HOOK1, HOOK3, AKTIP, HOOK2, NAB1, NAB2
Complex 05372: ARPP19, TTLL12
Complex 05374: SFMBT2, SCMH1, PCGF2, CBX8, PHC2, CBX4, BMI1, PHC1, CBX7, PHC3, CBX2
Complex 05375: NME1, IDI1, CA2
Complex 05377: PPP1R11, UBXN2B, FAM89A, VCF1
Complex 05379: ADAMTSL1, B3GLCT, KIF2C, PAPLN, SGO1, CFP
Complex 05381: MVB12A, BMP7, VWA8
Complex 05382: C5orf24, STRADA, CHFR, DTX3
Complex 05383: BPNT2, GUCD1, PTCH1
Complex 05385: PHF23, SNX20, JMJD4, HCCS
Complex 05386: COL18A1, MANEAL, SIAE
Complex 05390: SMCHD1, LRIF1
Complex 05394: PLEKHG3, PPP1R9B, ZBTB20, CALML3, CALM2, HMGB2, SYNPO
Complex 05396: CYP4F22, CTSS, IRF2
Complex 05397: AASDHPPT, FBXL15, LYPD4, TTC38, NEDD8, LMAN2, KYAT3, ITPA, GCK
Complex 05398: TRIM56, PCBD1, CNBP
Complex 05402: BCL2L11, RHPN2, TRMO, MCL1
Complex 05410: DCUN1D3, ASB2
Complex 05411: ZNF214, ANKS3, ANKS6, NEK8
Complex 05412: KDM2A, CGB2, CGB1
Complex 05415: TMEM186, ABHD16A, SCNN1D, TMTC3, HTR3C, GJA1
Complex 05419: ARFGEF2, KLHDC8B, DCAF13, CCT7
Complex 05424: LRFN4, PATL1, IGHM
Complex 05425: ZC3H7B, DIAPH3, ZC3H7A, RNF214, ZNF214, ESPNL, EPHA1, USP34, SMG1, SMG9, TTC3, SMG8
Complex 05428: TBL1XR1, ANKRD11, PPFIA3, HDAC3, NCOR2, TBL1X, TBL1Y, NCOR1, GPS2
Complex 05430: SLC43A2, SLC22A5, SLC43A1, RETREG2, SLC19A2, PRXL2A, ATP8B2, MGAT4B, SYNGR1, ERGIC2, REEP4, SPPL3, YIPF3, ALG10, PIGN
Complex 05433: TMA16, PHF6
Complex 05434: KLHL14, KLHL26, FBXL17, KLHL28, IPP
Complex 05435: ANKRD44, ANKRD28, ANKRD52, PPP6R1, PPP6R3, PPP6R2, PRORP, PPP6C, USP10
Complex 05438: ZFYVE19, VPS9D1, VPS4B, VPS4A
Complex 05441: PEBP1, TDRD6, SCLT1, KIZ
Complex 05442: TRMT2A, GTPBP1, PRC1, CCT8
Complex 05443: SAFB, MDC1, TOP1
Complex 05444: SLC35A5, RHOB
Complex 05448: SLC4A1AP, PPP4R3B, PPP4R3A, PPP4R2, DHX38, PPP4C, RBM11, TRMT1
Complex 05455: APCDD1, ELANE, MUC5B, ICE2, CTSG, MPO
Complex 05459: METTL13, SAE1, GCLC
Complex 05460: TMEM214, SERINC1, ADIPOR2, MT-CO1, ASGR2, MFSD8